Reaction: N-terminal L-seryl-L-prolyl-L-lysyl-[protein] (MNXM1090733) + 3 S-adenosyl-L-methionine (MNXM1363767) = N-terminal N,N,N-trimethyl-L-seryl-L-prolyl-L-lysyl-[protein] (MNXM1090798) + 3 S-adenosyl-L-homocysteine (MNXM1102167)
Not balanced or not checked.

The same reaction in each source database:
- Rhea: N-terminal L-seryl-L-prolyl-L-lysyl-[protein] + 3 S-adenosyl-L-methionine = N-terminal N,N,N-trimethyl-L-seryl-L-prolyl-L-lysyl-[protein] + 3 S-adenosyl-L-homocysteine + 3 H(+)

Names: protein N-terminal methyltransferase
EC numbers: 2.1.1.244 (protein N-terminal methyltransferase)
Source identifiers: Rhea 54724
MetaNetX MNXR170348
